Pathway: (R)-pantothenate biosynthesis
Organism: Streptococcus pyogenes serotype M18 (strain MGAS8232)

Class: Cofactor biosynthesis

Sub-pathway: (R)-pantoate from 3-methyl-2-oxobutanoate
Step 2 of 2: 2-dehydropantoate 2-reductase, gene apbA (spyM18_0911), UniProt Q8P1F1, EC 1.1.1.169
  (R)-pantoate + NADP(+) = 2-dehydropantoate + NADPH + H(+) [RHEA:16233]
  Location: Cytoplasm
  Evidence for the pathway: by similarity
